trans-keto-meroacyl-pks13 (cpd28638) in ModelSEED biochemistry

MetaCyc trans-keto-meroacyl-pks13

Formed in:
- 2-carboxyl-cerotoyl-CoA + CPD1G-408 <=> CoA + AMP + 2-carboxyl-cerotoyl-pks13 + trans-keto-meroacyl-pks13 (rxn26616, EC 2.1.1.-)
Consumed in:
- trans-keto-meroacyl-pks13 <=> trans-keto-meroacyl-pks13-ks (rxn26710, EC 2.1.1.-)